Pentose and glucuronate interconversion in Escherichia coli O1:K1 / APEC

Class: Carbohydrate metabolism

Member: Altronate oxidoreductase, gene uxaB (Ecok1_14470), UniProt A1ABA1, EC 1.1.1.58
  D-altronate + NAD(+) = keto-D-tagaturonate + NADH + H(+) [RHEA:17813]
  Evidence for the pathway: by sequence model
Member: Uronate isomerase, gene uxaC (Ecok1_31050), UniProt A1AG09, EC 5.3.1.12
  D-glucuronate = D-fructuronate [RHEA:13049]
  aldehydo-D-galacturonate = keto-D-tagaturonate [RHEA:27702]
  Evidence for the pathway: by sequence model
Member: Mannonate dehydratase, gene uxuA (Ecok1_43340), UniProt A1AJI8, EC 4.2.1.8
  D-mannonate = 2-dehydro-3-deoxy-D-gluconate + H2O [RHEA:20097]
  Cofactors: Fe(2+), Mn(2+)
  Function: Catalyzes the dehydration of D-mannonate.
  Evidence for the pathway: by sequence model
